One subsystem of iJN1463, a genome-scale metabolic model of Pseudomonas putida KT2440: 4 reactions and 4 genes.

- Gallic acid + O2 -> 2 H+ + 4-oxalomesaconate (keto form) in the cytosol. Gallic acid dioxygenase, encoded by glllA.
- 4-oxalomesaconate (keto form) <-> 4-Carboxy-2-hydroxyhexa-2,4-dienedioate in the cytosol. 4 oxalmesaconate isomerase (EC 5.3.3.10), encoded by gllD.
- H2O + 4-Carboxy-2-hydroxyhexa-2,4-dienedioate -> 4-oxalcitromalate in the cytosol. 4 oxalmesaconate hydratase (EC 4.2.1.80), encoded by gllB.
- 4-oxalcitromalate -> Oxaloacetate + Pyruvate in the cytosol. 4 oxalcitromalate aldolase (EC 4.1.3.17), encoded by gllC.

Genes: glllA, gllC, gllB, gllD

Subsystem: Aromatic Compounds Degradation, Gallic acid Metabolism